EC 2.3.1.32: lysine N-acetyltransferase

Other names: LAT; lysine acetyltransferase; lysine N(6)-acetyltransferase
Class: Transferases (EC 2.-.-.-) > Acyltransferases (EC 2.3.-.-) > Transferring groups other than amino-acyl groups (EC 2.3.1.-)
Reaction catalysed:
- acetyl phosphate + L-lysine = N(6)-acetyl-L-lysine + phosphate + H(+)
Rhea reactions: acetyl phosphate + L-lysine = N(6)-acetyl-L-lysine + phosphate + H(+) (RHEA:14417)
